Candidate Homo sapiens genes, from OCR of the figure and alias matching: JAK1, STAT3, NFKB1, TYK2, IL10, JAK2, JAK3

Caption: A hyperosmotic condition induces cellular shrinkage and activates tyrosine phosphorylation of Janus kinases (JAK) to subsequently phosphorylate STAT3 and IL-10 production.
Paper: Fed State Prior to Hemorrhagic Shock and Polytrauma in a Porcine Model Results in Altered Liver Transcriptomic Response. Charles Determan, et al. PLoS One. 2014;9(6):e100088. PMC4061062, F11
Pathway figure: Fed State Prior to Hemorrhagic Shock and Polytrauma in a Porcine Model Results in Altered Liver Transcriptomic Response
